hsa-miR-6810-5p
Mus musculus, miRTarBase

Content: experimentally tested microRNA to target interactions; genes are those of the organism named

Weak evidence from HITS-CLIP聽, PMID 24038734 (1):
- Tbc1d13 (TBC1 domain family, member 13)
